3'-phosphoadenylylsulfate:amine N-sulfotransferase
KEGG reaction R02809

Equation
3'-Phosphoadenylyl sulfate + Amine <=> Adenosine 3',5'-bisphosphate + Sulfamate

Compounds
3'-Phosphoadenylyl sulfate (C00053, C10H15N5O13P2S)
Adenosine 3',5'-bisphosphate (C00054, C10H15N5O10P2)
Amine (C00706, NH2R)
Sulfamate (C01614, HSO3NHR)

Substrate-product pairs
3'-Phosphoadenylyl sulfate / Adenosine 3',5'-bisphosphate (RC00007)
Amine / Sulfamate (RC01537)

Enzymes
amine sulfotransferase (EC 2.8.2.3)

Comment
general reaction (see R01861)

Cross-references
RHEA: 24139
